Crosstalk of energy sensing and mitochondrial anchoring sustains synaptic efficacy by maintaining presynaptic metabolism
The crosstalk of energy sensing and mitochondrial anchoring sustains synaptic efficacy by maintaining presynaptic metabolism. Sunan Li, et al. Nat Metab. ;2(10):1077-1095. PMC7572785, F8

Presynaptic function is driven by highly energy-dependent processes, including assembly and maintenance of synapses, generation of action potentials and ionic gradients, trafficking, refilling and recycling of SVs. While local glycolysis provides ATP for basal synaptic activity, mitochondria supply the majority of the total ATP in synapses, thus supporting intensive synaptic transmission and maintaining long-term synaptic efficacy. Anchored presynaptic mitochondria ideally serve as local energy sources. Given that only ~33% of presynaptic active zones in hippocampi retain mitochondria, energy-sensitive regulation of mitochondrial recruitment ensures that metabolically active presynaptic terminals are adequately supplied with ATP during intensive synaptic activity. Axonal mitochondria are recruited to and anchored on presynaptic F-actin filaments through an anchoring platform-switch which is mediated by the myo6-SNPH interplay. Enhanced synaptic activity induces presynaptic energy stress, which activates the energy sensing AMPK-PAK signaling pathway and triggers myo6 phosphorylation, a cellular process essential for facilitating myo6-driven presynaptic mitochondrial recruitment and SNPH-mediated anchoring. Such a mechanistic crosstalk enables neurons to capture mitochondria at presynaptic terminals in response to local energy stress during sustained synaptic activity, thus fine-tuning synaptic plasticity and prolonged synaptic efficacy. (The illustration was adapted with permission from Sheng Trends Cell Biol. 27, 403–416, 2017 Elsevier).
